Oleandolide (cpd08787) in ModelSEED biochemistry

formula C20H34O7, charge 0, mass 386.0; SMILES C[C@@H]1[C@@H](O)[C@@H](C)C[C@@]2(CO2)C(=O)[C@H](C)[C@@H](O)[C@@H](C)[C@@H](C)OC(=O)[C@H](C)[C@H]1O; InChIKey PFDLUBNRHMFBGI-HRVFELILSA-N

KEGG C11990; MetaCyc CPD-13827

Formed in:
- NADPH + O2 + 8,8a-Deoxyoleandolide => H2O + NADP + H+ + Oleandolide (rxn04315, EC 1.14.13.-)
- H2O [inside] + ATP [inside] + Oleandolide [inside] => ADP [inside] + Phosphate [inside] + H+ [inside] + Oleandolide [outside] (rxn18769, EC 3.6.3.44)
- 2 NADPH + 2 O2 + 2 H+ + 8,8a-Deoxyoleandolide => 3 H2O + 2 NADP + Oleandolide (rxn39724)
- O2 + 8,8a-Deoxyoleandolide => H2O + Oleandolide (rxn48247)
Consumed in:
- dTDP-L-olivose + Oleandolide <=> H+ + dTDP + L-Olivosyl-oleandolide (rxn04316, EC 2.4.1.-)